ID1
Type: protein
Organism: Homo sapiens
Identifier: P41134
Protein name: DNA-binding protein inhibitor ID-1

Curated causal relations that act on it:
CAMK2A (Calcium/calmodulin-dependent protein kinase type II subunit alpha) up-regulates the activity of ID1 by phosphorylation at Ser36 (GEVVRCLsEQSVAIS).
  Evidence (PMID 29079782; Homo sapiens, SK-N-SH cell): Here we show that CaMKII can directly phosphorylate Beclin 1 at Ser90 to promote K63-linked ubiquitination of Beclin 1 and activation of autophagy.

BMP2 (Bone morphogenetic protein 2) increases the expression of ID1 by transcriptional regulation (indirect).
  Evidence (PMID 40993391; Homo sapiens, pancreatic ductal carcinoma cell): BMP2 treatment led to a rapid induction of the BMP target genes Id1, Id2 and Id3

FLT3 (Receptor-type tyrosine-protein kinase FLT3) increases the expression of ID1 by transcriptional regulation (indirect).
  Evidence (PMID 18559972; Mus musculus): In this study, we used specific tyrosine kinase inhibitors to identify critical target genes that are regulated by oncogenic tyrosine kinases. Using oligonucleotide microarrays, we identified genes that are either up- or down-regulated by selective small molecule inhibitors that target the ABL, PDGFβR, or FLT3 kinases. Genes induced by these inhibitors are presumably repressed by activated tyrosine kinases.Among these genes, we detected a 5- to 50-fold reduction in Id1 expression when the cancer cells were treated with inhibitors.

GDF5 (Growth/differentiation factor 5) increases the expression of ID1 by transcriptional regulation (indirect).
  Evidence (PMID 16716349; Homo sapiens, umbilical vein smooth muscle; Regulation): GDF5 induces ID1 and ID3 in HUVSMC by a smad-dependent, MAPK-independent pathway. GDF5 binds to specific receptors, thereby inducing phosphorylation and translocation of smad1 to the nucleus where it is involved in the regulation of transcription.

GDNF (Glial cell line-derived neurotrophic factor) increases the expression of ID1 by transcriptional regulation (indirect).
  Evidence (PMID 15212950; Rattus norvegicus, neural stem cell): We characterize the network of 43 genes induced by GDNF overproduction of neuronal progenitor cells (ST14A), which mainly regulate migration and differentiation of neuronal progenitor cells.Laminin, Mpl3, Alcam, Bin1, Id1, Id2, Id3, neuregulin1, the ephrinB2-receptor, neuritin, focal adhesion kinase (FAK), Tc10, Pdpk1, clusterin, GTP-cyclooxygenase1, and follistatin are genes up-regulated by GDNF overexpression.

NFY (complex: NFYA, NFYB, NFYC) increases the expression of ID1 by transcriptional regulation (indirect).
  Evidence (PMID 18025157; Homo sapiens): We show that the ID1 and ID2 promoters are activated by PML-RARalpha but, unexpectedly, not by wild-type RARalpha/RXR. Our data support a model in which the PML-RARalpha fusion protein regulates a novel class of target genes by interaction with the Sp1 and NF-Y transcription factors, without directly binding to the DNA, defining a gain-of-function for the oncoprotein.

PML-RARalpha (fusion protein) increases the expression of ID1 by transcriptional regulation (indirect).
  Evidence (PMID 18025157; Homo sapiens): We show that the ID1 and ID2 promoters are activated by PML-RARα but, unexpectedly, not by wild-type RARα/RXR. In contrast, PML-RARα transactivated the promoter more than 12-fold in an ATRA-dependent fashion.

SP1 (Transcription factor Sp1) increases the expression of ID1 by transcriptional regulation (indirect).
  Evidence (PMID 18025157; Homo sapiens): We show that the ID1 and ID2 promoters are activated by PML-RARalpha but, unexpectedly, not by wild-type RARalpha/RXR. Our data support a model in which the PML-RARalpha fusion protein regulates a novel class of target genes by interaction with the Sp1 and NF-Y transcription factors, without directly binding to the DNA, defining a gain-of-function for the oncoprotein.